Pathway figure: Proposed mechanism by which trans-resveratrol and hesperidin supplementation (tRES-HESP) combined with aerobic exercise ameliorates methylglyoxal (MGO)-induced skeletal muscle atrophy
Paper: trans-Resveratrol and Hesperidin Supplementation with Treadmill Exercise Alleviates Methylglyoxal-Induced Skeletal Muscle Dysfunction. Jinho Park, et al. Biomol Ther (Seoul). 2025 Sep 1;33(5). PMC12408198, F6
Automatic matches of the figure's words to Homo sapiens gene names (unchecked): SIRT1, MTOR, SMAD2, SMAD3
Automatic matches of the figure's words to Mus musculus gene names (unchecked): oh, Sirt1, Mtor, Smad2, Smad3, Myhc

Caption: Proposed mechanism by which trans-resveratrol and hesperidin supplementation (tRES-HESP) combined with aerobic exercise ameliorates methylglyoxal (MGO)-induced skeletal muscle atrophy. MGO contributes to muscle atrophy through AGEs–RAGE signaling, oxidative stress, NF-κB–mediated inflammation (e.g., increased IL-6 and decreased IL-10), and fibrotic signaling (e.g., activation of the TGF-β/Smad2/3 pathway, which promotes collagen deposition and fibrosis), while suppressing mitochondrial biogenesis (AMPK/SIRT1/PGC-1α) and anabolic signaling (AKT/mTOR). Combined polyphenol treatment (tRES-HESP) and regular aerobic exercise are proposed to counteract these pathological pathways, preserving muscle homeostasis by reducing inflammation and fibrosis and enhancing protein synthesis. Red and blue arrows indicate the effects of MGO and the protective actions of the treatment, respectively. AGEs, advanced glycation end products; RAGE, receptor for advanced glycation end products; NF-κB, nuclear factor kappa B; IL-6, interleukin-6; IL-10, interleukin-10; TGF-β, transforming growth factor-β; Smad2/3, SMAD family member 2/3; AMPK, AMP-activated protein kinase; SIRT1, sirtuin 1; PGC-1α, peroxisome proliferator–activated receptor gamma coactivator 1-α; AKT, protein kinase B; mTOR, mechanistic target of rapamycin; tRES-HESP, trans-resveratrol and hesperidin supplementation; MGO, methylglyoxal
